GAL3ST2 (Homo sapiens): relations recorded in Comparative Toxicogenomics Database
This database curates links between chemicals and genes. Its gene-to-gene pairs are inferred by rule, often only because both genes are linked to the same chemical, so the cited papers may not show a direct effect.

GAL3ST2 is affected by 4,4'-sulfonyldiphenol [PMID 31601247]; Aflatoxin B2 alpha [PMID 30157460]; Arsenic [PMID 25304211]; CGP 52608 [PMID 28238834]; S-(1,2-dichlorovinyl)-L-cysteine [PMID 35811015]; aflatoxin B1 [PMID 30157460]; all-trans-retinoic acid [PMID 33167477]; benzo[a]pyrene [PMID 27901495, 30157460]; benzo[e]pyrene [PMID 30157460]; bisphenol A [PMID 31601247]; dicrotophos [PMID 28302478]; folic acid [PMID 21867686]; fulvestrant [PMID 31601247]; lipopolysaccharide [PMID 35811015]; methapyrilene [PMID 30157460]; triclosan [PMID 30510588]; valproic acid [PMID 29154799].
GAL3ST2 is in a complex with RORA.